Ortholog: autoimmune regulator
KEGG ortholog K10603
Symbol: AIRE

Pathways
- Ubiquitin mediated proteolysis (map04120)
- Primary immunodeficiency (map05340)

Diseases
- Other well-defined immunodeficiency syndromes (H00107)
- Autoimmune polyendocrinopathy syndrome type 1 (H01972)

Functional classification
- KEGG Orthology (KO) > Brite Hierarchies > Protein families: genetic information processing > Transcription factors
- KEGG Orthology (KO) > Brite Hierarchies > Protein families: genetic information processing > Ubiquitin system
- Transcription factors > Eukaryotic type > beta-Scaffold factors with minor groove contacts > SAND domain-containing proteins
- Ubiquitin system > Ubiquitin ligases (E3) > Single Ring-finger type E3 > Other single Ring-finger type E3

Genes in model organisms
- Homo sapiens (human): AIRE
- Mus musculus (house mouse): Aire
- Rattus norvegicus (rat): Aire
- Danio rerio (zebrafish): aire

References
- Uchida D et al. AIRE functions as an E3 ubiquitin ligase. J Exp Med 199:167-72 (2004) doi:10.1084/jem.20031291
- Org T et al. The autoimmune regulator PHD finger binds to non-methylated histone H3K4 to activate gene expression. EMBO Rep 9:370-6 (2008) doi:10.1038/sj.embor.2008.11
